microRNA: hsa-miR-933
Species: Homo sapiens
Database: DIANA-TarBase

Experimentally supported targets (19):
- AVL9 (AVL9 cell migration associated)
- BRWD1 (bromodomain and WD repeat domain containing 1)
- CCN1 (cellular communication network factor 1)
- CD99 (CD99 molecule (Xg blood group))
- COPS7B (COP9 signalosome subunit 7B)
- EHD2 (EH domain containing 2)
- LASP1 (LIM and SH3 protein 1)
- LOX (lysyl oxidase)
- MOCOS (molybdenum cofactor sulfurase)
- PHIP (PHIP subunit of CUL4-Ring ligase complex)
- PID1 (phosphotyrosine interaction domain containing 1)
- PRRX1 (paired related homeobox 1)
- PXDN (peroxidasin)
- RAD21 (RAD21 cohesin complex component)
- S100A11 (S100 calcium binding protein A11)
- SEC61A1 (SEC61 translocon subunit alpha 1)
- SHISA3 (shisa family member 3)
- STRN4 (striatin 4)
- ZNFX1 (zinc finger NFX1-type containing 1)
